Pik3cg: innate immunity interactions
Curated in InnateDB. Organism: Mus musculus.

- Rab8a physically associates with Pik3cg (physical association). pull down, macrophage, ascites, PMID 25022365